(Gal)2 (GalNAc)1 (Glc)1 (LFuc)1 (Neu5Ac)2 (Cer)1
KEGG glycan G12147

Properties
- Mass: 1418.3 (Cer)
- Composition: (Gal)2 (GalNAc)1 (Glc)1 (LFuc)1 (Neu5Ac)2 (Cer)1

Cross-references
- CCSD
- GlyTouCan: G68186WA
- JCGGDB: JCGG-STR009136
